MNXR107822: serotonin O-methyltransferase

Reaction: (6S)-5,6,7,8-tetrahydrofolate + 5-methoxytryptamine = (6S)-5-methyl-5,6,7,8-tetrahydrofolate + serotonin
Mass and charge balanced.
Compounds:
- (6S)-5,6,7,8-tetrahydrofolate (MNXM1103936; chebi:57453), C19H21N7O6, charge -2, SMILES NC1=NC2=C(N[C@@H](CNC3=CC=C(C(=O)N[C@@H](CCC(=O)[O-])C(=O)[O-])C=C3)CN2)C(=O)N1
- 5-methoxytryptamine (MNXM6360; chebi:166874), C11H15N2O, charge 1, SMILES COC1=CC=C2NC=C(CC[NH3+])C2=C1
- (6S)-5-methyl-5,6,7,8-tetrahydrofolate (MNXM1363963; chebi:18608), C20H23N7O6, charge -2, SMILES CN1C2=C(N=C(N)NC2=O)NC[C@@H]1CNC1=CC=C(C(=O)N[C@@H](CCC(=O)[O-])C(=O)[O-])C=C1
- serotonin (MNXM357; chebi:350546), C10H13N2O, charge 1, SMILES [NH3+]CCC1=CNC2=C1C=C(O)C=C2
EC numbers: 2.1.1.-

The same reaction in each source database:
- KEGG R02912 (serotonin O-methyltransferase): Serotonin + 5-Methyltetrahydrofolate <=> 5-Methoxytryptamine + Tetrahydrofolate
- ModelSEED rxn11970 (serotonin O-methyltransferase; R02912): 5-Methyltetrahydrofolate + Serotonin = Tetrahydrofolate + 5-MeOT
